MNXR165349: flavonoid 3'-monooxygenase

Reaction: luteolin + an oxidized flavin + H2O = a reduced flavin + O2 + apigenin
Not balanced or not checked.
Compounds:
- luteolin (MNXM1086; chebi:57545), C15H9O6, charge -1, SMILES O=C1C=C(C2=CC(O)=C(O)C=C2)OC2=CC([O-])=CC(O)=C12
- an oxidized flavin (MNXM729100; chebi:60531), C12H8N4O2*, charge -1, SMILES [*]N1C2=CC(C)=C(C)C=C2N=C2C(=O)[N-]C(=O)N=C21
- H2O (WATER; mnx:WATER), H2O, charge 0, SMILES [H]O[H]
- a reduced flavin (MNXM728238; chebi:62787), C12H11N4O2*, charge 0, SMILES [*]N1C2=CC(C)=C(C)C=C2NC2=C1NC(=O)NC2=O
- O2 (MNXM735438; chebi:15379), O2, charge 0, SMILES O=O
- apigenin (MNXM879; chebi:58470), C15H9O5, charge -1, SMILES O=C1C=C(C2=CC=C(O)C=C2)OC2=C1C(O)=CC([O-])=C2
EC numbers: 1.14.14.82 (flavonoid 3'-monooxygenase)

The same reaction in each source database:
- MetaCyc RXN66-587: apigenin + a reduced [NADPH-hemoprotein reductase] + dioxygen => luteolin + an oxidized [NADPH-hemoprotein reductase] + H2O
